Organism: Arabidopsis thaliana
Assembly: Heterooctamer

Components:
1. PAT1H1 (Protein PAT1 homolog 1, UniProt F4J077), 1 copy
2. LSM4 (Sm-like protein LSM4, UniProt F4K4E3), 1 copy
3. LSM2 (Sm-like protein LSM2, UniProt Q1H595), 1 copy
4. LSM1A (Sm-like protein LSM1A, UniProt Q945P8), 1 copy
5. LSM5 (Sm-like protein LSM5, UniProt Q9FKB0), 1 copy
6. LSM3A (Sm-like protein LSM3A, UniProt Q9LMN4), 1 copy
7. LSM6A (Sm-like protein LSM6A, UniProt Q9M1Z3), 1 copy
8. LSM7 (Sm-like protein LSM7, UniProt Q9SI54), 1 copy

Evidence: biological system reconstruction evidence based on inference from background scientific knowledge used in manual assertion (ECO:0005547)
References: PMID 25603932, PMID 23620288, PMID 23221597

Complex: LSM1-7-PAT1 complex, variant LSM1A-LSM3A-LSM6A-PAT1H1
Complex Portal accession: CPX-1391

A cytoplasmic complex essential for P-body formation and deadenylation-dependent decapping of mRNA thereby regulating mRNA decay and subsequent degradation by the 5-to-3-prime pathway. Loss of LMS1 subunits leads to a range of severe developmental abnormalities.

Properties: Based on data from mammalian and yeast orthologues the LSM1-7 ring forms first and subsequently binds Pat1 and the relevant mRNA. Arabidopsis has 2 loci for LSM1, LSM3 & LSM6 each and 3 for PAT1 resulting in a large range of variants.

Gene Ontology: P-body (GO:0000932); Lsm1-7-Pat1 complex (GO:1990726); mRNA binding (GO:0003729); deadenylation-dependent decapping of nuclear-transcribed mRNA (GO:0000290)